Ortholog: kelch-like protein 9/13
KEGG ortholog K10447
Symbol: KLHL9_13

Pathways
  Ubiquitin mediated proteolysis (map04120)

Functional classification
  KEGG Orthology (KO) > Brite Hierarchies > Protein families: genetic information processing > Ubiquitin system
  Ubiquitin system > Ubiquitin ligases (E3) > Multi subunit type E3 > Cul3 complex > Adoptor and target recognizing subunit (BTB)

Genes in model organisms
  Homo sapiens (human): KLHL9, KLHL13
  Mus musculus (house mouse): Klhl9, Klhl13
  Rattus norvegicus (rat): Klhl9, Klhl13
  Danio rerio (zebrafish): si:rp71-68n21.9, klhl13

References
  Sumara I et al. A Cul3-based E3 ligase removes Aurora B from mitotic chromosomes, regulating mitotic progression and completion of cytokinesis in human cells. Dev Cell 12:887-900 (2007) PMID:17543862
